EC 6.3.2.5, phosphopantothenate---cysteine ligase (SABIO-RK enzyme)
Other names: (R)-4'-phosphopantothenate:L-cysteine ligase; phosphopantothenoylcysteine synthetase
Class: Ligases > Forming carbon-nitrogen bonds > Acid--amino-acid ligases (peptide synthases)

Reactions measured:
- ATP + L-Cysteine + D-4'-Phosphopantothenate <-> ADP + Phosphate + (R)-4'-Phosphopantothenoyl-L-cysteine
- L-Cysteine + CTP + D-4'-Phosphopantothenate <-> Diphosphate + CMP + (R)-4'-Phosphopantothenoyl-L-cysteine
- L-Cysteine + CTP + D-4'-Phosphopantothenate <-> Phosphate + CDP + (R)-4'-Phosphopantothenoyl-L-cysteine